Kinetic measurements of one enzymatic reaction
Homo sapiens: enzyme, SLC3A2 (P08195), SLC7A8 (Q9UHI5). Source: Identification of a membrane protein, LAT-2, that Co-expresses with 4F2 heavy chain, an L-type amino acid transport activity with broad specificity for small and large zwitterionic amino acids (PMID 10391915).
  forward direction; recombinant; Vmax 2.133e-13 ± 2.333e-14 mol/s, concentration(L-Alanine) 1e-05 to 0.005 M, Km(L-Alanine) 0.000978 ± 0.000143 M
Homo sapiens: enzyme, SFXN1 (Q9H9B4). Source: SFXN1 is a mitochondrial serine transporter required for one-carbon metabolism (PMID 30442778).
  forward direction; rate law Michaelis-Menten; recombinant; 30 °C; Km(L-Alanine) 0.000371 M, concentration(L-Alanine) 0 to 0.005 M
Mus musculus: enzyme, Slc36a2 (Q8BHK3). Source: Functional characterization of two novel mammalian electrogenic proton-dependent amino acid cotransporters (PMID 11959859).
  forward direction; rate law Michaelis-Menten; recombinant; pH 6.5; Km(L-Alanine) 0.00026 ± 5e-05 M
Mus musculus: enzyme, Slc36a1 (Q8K4D3). Source: Functional characterization of two novel mammalian electrogenic proton-dependent amino acid cotransporters (PMID 11959859).
  forward direction; rate law Michaelis-Menten; recombinant; pH 6.5; Km(L-Alanine) 0.0075 ± 0.0006 M
Mus musculus: enzyme, Slc7a8 (Q9QXW9). Source: LAT2, a new basolateral 4F2hc/CD98-associated amino acid transporter of kidney and intestine (PMID 10574970).
  forward direction; rate law Michaelis-Menten; recombinant; pH 7.5, 22 °C; concentration(L-Alanine) 0 to 0.0001 M, Km(L-Alanine) 0.000167 M
Mus musculus: enzyme, Slc7a7 (Q9Z1K8). Source: Amino acid transport of y+L-type by heterodimers of 4F2hc/CD98 and members of the glycoprotein-associated amino acid transporter family (PMID 9878049).
  forward direction; rate law Michaelis-Menten; recombinant; pH 7.4, 22 °C; concentration(L-Alanine) 3.16e-06 to 0.0316 M, Km(L-Alanine) 0.00136 M
Rattus norvegicus: enzyme, Slc7a8 (Q9WVR6), Slc3a2 (Q794F9), Slc7a8 (Q9WVR6). Source: Identification and functional characterization of a Na+-independent neutral amino acid transporter with broad substrate selectivity (PMID 10391916).
  forward direction; tissue small intestine; rate law Michaelis-Menten; recombinant; pH 7.4; Km(L-Alanine) 0.000187 M, concentration(L-Alanine) 3e-06 to 0.003 M
Rhizobium leguminosarum: enzyme, mctP (Q1M7A2). Source: A monocarboxylate permease of Rhizobium leguminosarum is the first member of a new subfamily of transporters (PMID 12218032).
  forward direction; 28 °C; Vmax 2.033e-06 ± 2.5e-07 mol s^-1 g^-1, concentration(L-Alanine) 0.0005 M, Km(L-Alanine) 0.00056 ± 0.00016 M
Streptococcus pyogenes: enzyme. Source: Transport of alpha-aminoisobutyric acid by Streptococcus pyogenes and its derived L-form (PMID 7033209).
  forward direction; pH 7, 37 °C; Km(L-Alanine) 0.00038 M, concentration(L-Alanine) 0 to 1e-05 M
  forward direction; pH 7, 37 °C; Km(L-Alanine) 1.7e-05 M, concentration(L-Alanine) 0 to 1e-05 M

Reaction: L-Alanine <-> L-Alanine (SABIO-RK)